MNXR130330: reaction in the MetaNetX namespace

Reaction: acetyl-CoA + Neamin = N6'-Acetylneamin + CoA
Not balanced or not checked.
Compounds:
- acetyl-CoA (MNXM1104266; chebi:57288), C23H34N7O17P3S, charge -4, SMILES CC(=O)SCCNC(=O)CCNC(=O)[C@H](O)C(C)(C)COP(=O)([O-])OP(=O)([O-])OC[C@H]1O[C@@H](N2C=NC3=C2N=CN=C3N)[C@H](O)[C@@H]1OP(=O)([O-])[O-]
- Neamin (MNXM168666; sabiorkM:26288)
- N6'-Acetylneamin (MNXM168644; sabiorkM:26287)
- CoA (MNXM727276; chebi:57287), C21H32N7O16P3S, charge -4, SMILES CC(C)(COP(=O)([O-])OP(=O)([O-])OC[C@H]1O[C@@H](N2C=NC3=C2N=CN=C3N)[C@H](O)[C@@H]1OP(=O)([O-])[O-])[C@@H](O)C(=O)NCCC(=O)NCCS
EC numbers: 2.3.1

The same reaction in each source database:
- SABIO-RK 11231: Acetyl-CoA + Neamin = Coenzyme A + N6'-Acetylneamin
